The model-predicted essential pathway catalyzed by AldA
Model-driven discovery of synergistic inhibitors against E. coli and S. enterica serovar Typhimurium targeting a novel synthetic lethal pair, aldA and prpC. Ramy K. Aziz, et al. Front Microbiol. 2015;6:958. PMC4585216, F1

The model-predicted essential pathway catalyzed by AldA. Glycolaldehyde is a by-product of the essential tetrahydrofolate synthesis pathway in Escherichia coli. It is produced by dihydroneopterin aldolase, encoded by the gene folB. The aldA gene encodes glycolaldehyde dehydrogenase, which oxidizes glycolaldehyde to glycolate. In an ΔaldA knockout strain, the E. coli metabolic model predicts that glycolaldehyde will accumulate in the cell, leading to cell death (). Experimentally, however, ΔaldA mutants are viable.
